A human signalling or metabolic network element (an asterisk marks a variant)

Definition:
vCCL2 -> CCR3

Steps:
(1) vCCL2 (K4) activates CCR3.

Perturbants:
- K21657 (vCCL2)  K4; KSHV macrophage inflammatory protein 2

Genes:
- CCR3; C-C motif chemokine receptor 3 (GeneID 1232)

The network described above: KSHV vCCL2 to CCR3 signaling
KEGG network element N01189, Homo sapiens
Type: Pathogen

Network maps:
- Cytokine-cytokine receptor interaction (viruses) (nt06150)

Pathways:
- Viral protein interaction with cytokine and cytokine receptor (hsa04061)

Diseases:
- Kaposi sarcoma (H00041)

References:
- Pontejo SM and Murphy PM. Chemokines encoded by herpesviruses. J Leukoc Biol 102:1199-1217 (2017) doi:10.1189/jlb.4RU0417-145RR
- de Munnik SM et al. Modulation of cellular signaling by herpesvirus-encoded G protein-coupled receptors. Front Pharmacol 6:40 (2015) doi:10.3389/fphar.2015.00040
